nonanal
Rattus norvegicus, Comparative Toxicogenomics Database, MeSH C008664

Effects on cell and tissue processes:
- [linsidomine results in increased lipid catabolic process] which results in increased abundance of nonanal, in Myocytes, Cardiac, Cells, Cultured (PMID 28086193)
